Relations between molecules in a Homo sapiens pathway from PANTHER.
The pairs below are inferred automatically from reactions and complexes. Any citations are for those, not for the pair itself.

PDXK catalyses a step that precedes the step catalysed by PNPO [PMID 6380540, 10987144, 12824491, 15182361, 15249053].
PNPO catalyses a step that precedes the step catalysed by PDXK.
Each of pyridoxamine, pyridoxine, pyridoxal is consumed under control of PDXK [PMID 10987144, 15249053].
Each of pyridoxamine 5'-phosphate, pyridoxine 5'-phosphate is consumed under control of PNPO [PMID 15182361].
pyridoxal 5'-phosphate is consumed under control of PDXK, PNPO.
pyridoxamine is used to produce pyridoxamine 5'-phosphate [PMID 10987144, 15249053].
pyridoxine is used to produce pyridoxine 5'-phosphate [PMID 10987144, 15249053].
pyridoxal is used to produce pyridoxal 5'-phosphate.
pyridoxamine 5'-phosphate is used to produce ammonia, pyridoxal 5'-phosphate; hydrogen peroxide [PMID 15182361].
pyridoxal 5'-phosphate is used to produce pyridoxal, pyridoxine 5'-phosphate.
pyridoxine 5'-phosphate is used to produce hydrogen peroxide [PMID 15182361]; pyridoxal 5'-phosphate.
PDXK controls production of pyridoxal; pyridoxamine 5'-phosphate, pyridoxine 5'-phosphate [PMID 10987144, 15249053]; pyridoxal 5'-phosphate [PMID 18346762].
PNPO controls production of ammonia, pyridoxal 5'-phosphate, pyridoxine 5'-phosphate; hydrogen peroxide [PMID 6380540, 12824491, 15182361].

Genes (2): PDXK, PNPO
Small molecules (8): ammonia; hydrogen peroxide; pyridoxal; pyridoxal 5'-phosphate; pyridoxamine; pyridoxamine 5'-phosphate; pyridoxine; pyridoxine 5'-phosphate

Pathway: Pyridoxal phosphate salvage pathway